Interactive effects of prenatal Poly I:C exposure and antipsychotics on various signaling pathways and receptors in the dorsal raphe nuclei
Differential Effects of Prenatal Poly I:C Exposure and Antipsychotics on NMDA/GABA Receptors and GSK3β‐Mediated Signaling in the Dorsal Raphe Nucleus of Female Rats. Shiyan Chen, et al. Fundam Clin Pharmacol. 2025 Jun 25;39(4). PMC12196557, F5

Interactive effects of prenatal Poly I:C exposure and antipsychotics on various signaling pathways and receptors in the dorsal raphe nuclei. Our previous study showed that prenatal Poly I:C exposure caused elevation of NF‐κB and IL‐1β inflammatory signaling via activating toll‐like receptor 3 (TLR3) in the brain of offspring [2]. Prenatal Poly I:C exposure increases the expression of Akt and GSK3β (A) and GABAA (β‐3) receptors (B). It also influences GABA production by increasing GAD1 and decreasing GAD2 expression, while antipsychotics may counteract the decrease in GAD2 caused by prenatal Poly I:C exposure (C). Additionally, antipsychotics enhance CREB1 expression, likely through the activation of GSK3β (D) and PKA (E). They may also modulate GABAA receptors via the PKA signaling pathway (F). Furthermore, antipsychotics increase the expression of GSK3β and β‐catenin (G). They elevate the expression of NMDA (NR‐2d) receptors (H), which may further affect CREB1 activity (I). Prenatal Poly I:C exposure also increases the expression of NMDA (NR‐2a, 2b) receptors (J). Abbreviations: IL‐1, interleukin‐1; NF‐Kβ, nuclear factor kappa‐light‐chain‐enhancer of activated B cells; TLR3, toll‐like receptor 3. Red color indicating antipsychotic effects and blue color indicating effects of prenatal Poly I:C exposure

Text mining of the figure suggests these Homo sapiens genes: GAD2, GAD1, TLR3, AKT1, AKT3, CREB1, CTNNB1
